Candidate Drosophila melanogaster genes, from OCR of the figure and alias matching: Egfr, pte, ptc, et, hh, Lar, lem, dpp, wg

Caption: Representation of the role of Lar in the niche to maintain lymph gland homeostasis. (A) In the early instar lymph gland, absence of Lar in the niche ensures insulin signaling-mediated proliferation. (B) Known players: insulin signaling and Dpp-Wg signaling activate the Myc (Dmyc) circuit relevant for niche cell proliferation and niche function. The signaling pathway is upregulated as a result of the niche-mediated immune response during wasp infection. (B′) Post second instar, the appearance and subsequent increase in Lar expression curtails insulin signaling to restrict proliferation. Thus, the increase in insulin signaling due to Lar downregulation led to proliferation in the niche cell number along with an accumulation of ROS. The high levels of ROS in the niche ectopically induce JNK, bolstering the proliferation. High ROS also feeds into the known pathway that is activated only during infection. Here, Spitz from the niche upregulates phosphorylated ERK in MZ, which results in ectopic differentiation along with lamellocyte production. Loss of Lar engages this pathway developmentally in the absence of infection.
Paper: Lar maintains the homeostasis of the hematopoietic organ in Drosophila by regulating insulin signaling in the niche. Harleen Kaur, et al. Development. 2019 Dec 15;146(24):dev178202. PMC6955224, F7
Pathway figure: Representation of the role of Lar in the niche to maintain lymph gland homeostasis
